# MAPK10
Organism: Homo sapiens
Identifier: P53779
Protein name: Mitogen-activated protein kinase 10

Regulation collected from pathway and interaction resources:
1. MAP2K4 (Dual specificity mitogen-activated protein kinase kinase 4) activates MAPK10 [ACSN, Cui2007, ELM, HINT, HPRD, HPRD-phos, InnateDB, KEGG-MEDICUS, NCI-PID, PhosphoNetworks, PhosphoPoint, PhosphoSite, Reactome, SIGNOR, SignaLink3, Wang, dbPTM, iPTMnet, phosphoELM; PMID 11274345, 12624093, 12738796, 18855897, 21614932, 12788955, 23047924, 26370088, 10715136, 15299005, 18408005, 19651622, 15911620, 10748139, 11389443, 11489946, 11847100, 12133933, 12354380, 14523011, 16076903, 17143273, 17761173, 11062067, 11242034, 8974401, 18988627, 23331499, 18083107]
2. MAP2K7 (Dual specificity mitogen-activated protein kinase kinase 7) activates MAPK10 [ACSN, BEL-Large-Corpus, Cui2007, HPRD, KEGG-MEDICUS, Kinexus, NCI-PID, PhosphoNetworks, PhosphoSite, Reactome, SIGNOR, SignaLink3, Wang, dbPTM, iPTMnet, phosphoELM; PMID 11274345, 12624093, 12738796, 18855897, 21614932, 10715136, 15911620, 18083107, 18691976, 11062067, 11389443, 11489946, 11847100, 14523011, 15212693, 16076903, 9362518, 9890973, 11242024, 23331499]
3. MAPK8IP3 (C-Jun-amino-terminal kinase-interacting protein 3) activates MAPK10 [HINT, HPRD, SIGNOR, SignaLink3, Wang; PMID 10523642, 10629060, 12189133, 15767678, 23331499]
4. ARRB2 (Beta-arrestin-2) activates MAPK10 [HINT, HPRD, InnateDB, Lit-BM-17, SPIKE, Wang; PMID 18408005, 19782076, 11090355, 11356842]
5. ARRB1 (Beta-arrestin-1) activates (majority of sources) or inhibits MAPK10 [Cui2007, HINT, IntAct, Lit-BM-17, SPIKE, Wang; PMID 19782076, 19879840, 11356842]
6. DUSP16 (Dual specificity protein phosphatase 16) inhibits MAPK10 [DEPOD, HPRD, Wang; PMID 15888437, 11359773]
7. MAP3K4 (Mitogen-activated protein kinase kinase kinase 4) acts on MAPK10 [Kinexus; PMID 18083107, 18691976]
8. MAPK8IP2 (C-Jun-amino-terminal kinase-interacting protein 2) activates MAPK10 [SignaLink3, Wang; PMID 15767678, 23331499]
9. MAPKAPK2 (MAP kinase-activated protein kinase 2) acts on MAPK10 [ACSN; PMID 10978313, 11274345]
10. PRKCZ (Protein kinase C zeta type) activates MAPK10 [NCI-PID, Wang; PMID 17646398, 18667433]
11. CDC42 (Cell division control protein 42 homolog) activates MAPK10 [NCI-PID, Wang; PMID 18426980]
12. CDK5 (Cyclin-dependent kinase 5) inhibits (majority of sources) or activates MAPK10 [HPRD, HPRD-phos, Kinexus, PhosphoPoint, PhosphoSite, REACH, RLIMS-P, SIGNOR, Wang, iPTMnet; PMID 11823425]
13. DUSP1 (Dual specificity protein phosphatase 1) inhibits MAPK10 [InnateDB, Wang; PMID 11359773]
14. DUSP10 (Dual specificity protein phosphatase 10) inhibits MAPK10 [Cui2007, HPRD, InnateDB, Wang; PMID 11359773]
15. DUSP22 (Dual specificity protein phosphatase 22) inhibits MAPK10 [SPIKE; PMID 18786561]
16. IL1R1 (Interleukin-1 receptor type 1) activates MAPK10 [SIGNOR; PMID 9625767]
17. MAD2L2 (Mitotic spindle assembly checkpoint protein MAD2B) activates MAPK10 [SPIKE; PMID 17296730]
18. MAP2K6 (Dual specificity mitogen-activated protein kinase kinase 6) activates MAPK10 [KEGG-MEDICUS, SIGNOR; PMID 8974401]
19. MAP3K5 (Mitogen-activated protein kinase kinase kinase 5) activates MAPK10 [ACSN, KEGG-MEDICUS, Wang; PMID 16648474]
20. RAC1 (Ras-related C3 botulinum toxin substrate 1) activates MAPK10 [KEGG-MEDICUS, NCI-PID, Wang; PMID 18426980]
21. RALA (Ras-related protein Ral-A) activates MAPK10 [NCI-PID, Wang; PMID 15538382]
22. RALB (Ras-related protein Ral-B) activates MAPK10 [NCI-PID, Wang; PMID 15538382]
23. Signalling regulators without a cited paper, each activates MAPK10: APP, BDNF, CD40, CD40LG, MAGED1, NGF, NGFR, PGR, PRKCQ, RAC2, RAC3, RAP1A, RAP1B, RHOA, ROR2, SORT1, TRAF2, TRAF6, ZNF274 [Wang]; DAXX+MAP3K5, MAP2K2, MAP2K3 [KEGG-MEDICUS]; MAP2K1 [KEGG-MEDICUS, Wang]
24. Signalling regulators without a cited paper, each inhibits MAPK10: DUSP14, DUSP2, DUSP5, DUSP6, DUSP7, DUSP8, DUSP9, HSPA1A, HSPA1B, HSPA1L, HSPA2, HSPA6, HSPA8, MECOM, PTPN5, PTPN7, PTPRR, TRAF3 [Wang]; DUSP3, DUSP4 [Cui2007, Wang]
25. AR (Androgen receptor) regulates transcription of MAPK10 [ARACNe-GTEx, HTRIdb, ReMap, DoRothEA confidence C; PMID 20610535]
26. hsa-miR-205-3p targets the mRNA of MAPK10 [miRTarBase; PMID 32046433]
27. Small molecules without a cited paper, each acts on MAPK10: 123631, 216239, 5284616, 5291, 5746, 60838 [CancerDrugsDB]
28. Phosphorylation at Thr93 by CDK5 [HPRD, KEA; PMID 11823425]
29. Phosphorylation at Thr131 by CDK5 [HPRD, KEA, REACH, RLIMS-P, SIGNOR; PMID 11823425]
30. Phosphorylation at Thr183 by MAP2K4 [HPRD, KEA; PMID 10715136, 19651622, 15911620]; MAP2K7 [KEA; PMID 10715136, 15911620]
31. Phosphorylation at Tyr185 by MAP2K4 [HPRD, KEA; PMID 10715136, 19651622, 15911620]
32. Phosphorylation at Thr221 by MAP2K4 [HPRD, KEA, NCI-PID, PhosphoNetworks, PhosphoSite, Reactome, SIGNOR, phosphoELM; PMID 10715136, 19651622, 15911620, 10748139, 11389443, 11489946, 11847100, 12133933, 12354380, 14523011, 16076903, 17143273, 17761173]; MAP2K7 [BEL-Large-Corpus, HPRD, KEA, NCI-PID, PhosphoNetworks, PhosphoSite, Reactome, SIGNOR, dbPTM, phosphoELM; PMID 10715136, 15911620, 18083107, 11062067, 11389443, 11489946, 11847100, 14523011, 15212693, 16076903, 9362518]; MAP3K4 [KEA; PMID 18083107]
33. Phosphorylation at Tyr223 by MAP2K4 [HPRD, KEA, NCI-PID, PhosphoNetworks, PhosphoSite, Reactome, SIGNOR, dbPTM, phosphoELM; PMID 10715136, 19651622, 15911620, 10748139, 11389443, 11489946, 11847100, 12133933, 12354380, 14523011, 16076903, 17143273, 18083107]; MAP2K7 [KEA, NCI-PID, PhosphoNetworks, Reactome; PMID 18691976, 11389443, 11489946, 11847100, 14523011, 16076903, 9362518]; MAP3K4 [KEA; PMID 18691976]
34. Binding partners, no direction known: CREBBP [SPIKE; PMID 20936779]; KIF26A [SPIKE; PMID 20936779]; MAPK10 [HINT, InnateDB; PMID 16007099, 17911023, 19204086, 22284361, 23142346, 26505827, 30087925, 37487500]; RELA [InnateDB, Lit-BM-17; PMID 21988832]

Intercellular roles and location: intracellular, receptor
NetPath pathways: Brain-derived neurotrophic factor (BDNF); Thymic stromal lymphopoietin (TSLP); Tumor necrosis factor (TNF) alpha
SignaLink pathways: Receptor tyrosine kinase